formate reduction to 5,10-methylenetetrahydrofolate (PWY-1722)

Organism: Pseudomonas aeruginosa PAO1
Source: PAMDB

Proteins
Bifunctional protein folD (folD, PA1796)

Metabolites
tetrahydrofolate; formate; ATP; ADP; phosphate; H2O; H+; 10-formyl-tetrahydrofolate; NADP+; 5,10-methylenetetrahydrofolate; NADPH; 5,10-methenyltetrahydrofolate